Kinase: Camk2d (calcium/calmodulin-dependent protein kinase II delta)
Organism: Rattus norvegicus
Source: PhosphoSitePlus kinase-substrate dataset
Notation: residue and position, then seven residues on each side, with modifiable residues in lower case

Substrates (7):
- Camk2d (calcium/calmodulin-dependent protein kinase II delta): T287 sMMHRQEtVDCLkkF (in vivo and in vitro)
- Pln (phospholamban): T17 SAIRRAstIEMPQQA in Phospholamban (in vivo)
- Cacnb1 (calcium voltage-gated channel auxiliary subunit beta 1): T499 WALSRQDtFDADTPG (in vitro)
- Ryr2 (ryanodine receptor 2): S2798 yNRTRRIsQTsQVsI (in vitro)
- Ppp3ca (protein phosphatase 3 catalytic subunit alpha): S411 GKMARVFsVLREESE (in vitro, human kinase)
- Cacnb2 (calcium voltage-gated channel auxiliary subunit beta 2): T498 RGLSRQEtFDSETQE (in vivo and in vitro)
- Itpr2 (inositol 1,4,5-trisphosphate receptor, type 2): S150 EKNAMRVsLDAAGNE in Ins145_P3_rec (in vivo, human kinase)
